EC 2.7.1.134: inositol-tetrakisphosphate 1-kinase

Other names: 1D-myo-inositol-tetrakisphosphate 1-kinase; 1D-myo-inositol-trisphosphate 5-kinase; 1D-myo-inositol-trisphosphate 6-kinase; inositol-trisphosphate 5-kinase; inositol-trisphosphate 6-kinase
Class: Transferases (EC 2.-.-.-) > Transferring phosphorus-containing groups (EC 2.7.-.-) > Phosphotransferases with an alcohol group as acceptor (EC 2.7.1.-)
Reaction catalysed:
- 1D-myo-inositol 3,4,5,6-tetrakisphosphate + ATP = 1D-myo-inositol 1,3,4,5,6-pentakisphosphate + ADP + H(+)
Rhea reactions: 1D-myo-inositol 3,4,5,6-tetrakisphosphate + ATP = 1D-myo-inositol 1,3,4,5,6-pentakisphosphate + ADP + H(+) (RHEA:12452)
Comments:
- This enzyme also phosphorylates Ins(1,3,4)P3 on O-5 and O-6.
- The phosphotransfer from ATP to either inositol 1,3,4-trisphosphate or inositol 3,4,5,6-tetrakisphosphate appears to be freely reversible to the extent that the enzyme can act like an inositol polyphosphate phosphatase in the presence of ADP.
- It can also catalyze an isomerization between Ins(1,3,4,5)P4 and Ins(1,3,4,6)P4 in the presence of ADP.
- The enzymes from animals and plants also have the activity of EC 2.7.1.159.
- Formerly EC 2.7.1.133 and EC 2.7.1.139.
Cofactors recorded on its proteins: Mg(2+) (27)

Swiss-Prot proteins (27 in 12 organisms):
- Arabidopsis thaliana (Mouse-ear cress): ITPK1 (Q9SBA5), ITPK2 (O81893), ITPK3 (Q9SUG3)
- Bos taurus (Bovine): ITPK1 (P0C0T1)
- Danio rerio (Zebrafish) (Brachydanio rerio): itpk1 (Q7ZU91)
- Entamoeba histolytica (strain ATCC 30459 / HM-1:IMSS / ABRM): ITPK1 (Q9XYQ1)
- Gallus gallus (Chicken): ITPK1 (Q5F480)
- Glycine max (Soybean) (Glycine hispida): ITPK1 (A7X657), ITPK2 (A7X665), ITPK3 (A7X672), ITPK4 (A7X680)
- Homo sapiens (Human): ITPK1 (Q13572)
- Mus musculus (Mouse): Itpk1 (Q8BYN3)
- Oryza sativa subsp. indica (Rice): ITPK1 (A2Z4C5), ITPK2 (B8AJL9), ITPK3 (B8AR41), ITPK4 (A2X4M8), ITPK5 (A0JJZ6), ITPK6 (B8BDK0)
- Oryza sativa subsp. japonica (Rice): ITPK1 (Q33BI9), ITPK2 (Q10PL5), ITPK3 (Q75GI4), ITPK4 (Q6K7B8), ITPK5 (Q7XBW0), ITPK6 (Q0J0B2)
- Xenopus laevis (African clawed frog): itpk1 (Q7SY78)
- Zea mays (Maize): ITPK1 (Q84Y01)
